MetaCyc pathway class: Cofactor, Prosthetic Group, Electron Carrier, and Vitamin Biosynthesis

ModelSEED biochemistry holds 989 reactions in this class.

Narrower classes: ; 1,4-Dihydroxy-2-Naphthoate Biosynthesis; 1,4-dihydroxy-6-naphthoate biosynthesis; 4-amino-2-methyl-5-diphosphomethylpyrimidine biosynthesis; 5,6-Dimethylbenzimidazole Biosynthesis; 6-Hydroxymethyl-Dihydropterin Diphosphate Biosynthesis; 8-Amino-7-oxononanoate Biosynthesis; Adenosylcobalamin de novo Biosynthesis; Adenosylcobalamin Salvage from Cobinamide; Adenosylcobamide Biosynthesis; Aminopropanol Phosphate Biosynthesis; Ascorbate Biosynthesis; Biotin Biosynthesis; Chlorophyll a Biosynthesis; Chlorophyll Biosynthesis; Chlorophyllide a Biosynthesis; cob(II)yrinate a,c-diamide biosynthesis; Cobamide Biosynthesis; Cobamide de novo Biosynthesis; Cobinamide Salvage; Coenzyme A Biosynthesis; Coenzyme B/Coenzyme M Regeneration; Coenzyme M Biosynthesis; Demethylmenaquinol Biosynthesis; Demethylmenaquinol-6 Biosynthesis; Demethylmenaquinol-8 Biosynthesis; Flavin Biosynthesis; Folate Biosynthesis; Folate Transformations; Geranylgeranyl Diphosphate Biosynthesis; Heme b Biosynthesis; Heme Biosynthesis; Lipoate Biosynthesis; Menaquinol Biosynthesis; Molybdenum Cofactor Biosynthesis; NAD Biosynthesis; NAD Metabolism; Phosphopantothenate Biosynthesis; Phylloquinol Biosynthesis; Phytyl Diphosphate Biosynthesis; Plastoquinol Biosynthesis; Polyprenyl Biosynthesis; Porphyrin Compound Biosynthesis; Quinol and Quinone Biosynthesis; Reductant Biosynthesis; Rhodoquinone Biosynthesis; Tetrahydrobiopterin Biosynthesis; Tetrapyrrole Biosynthesis; Thiamine Biosynthesis; Thiamine Diphosphate Biosynthesis; Thiamine Salvage; Thiazole Biosynthesis; Ubiquinol Biosynthesis; Visual Cycles; Vitamin A Biosynthesis; Vitamin B6 Biosynthesis; Vitamin Biosynthesis

Pathways whose reactions all fall in this class (292):
- β-alanine biosynthesis II (6 reactions)
- β-alanine biosynthesis III (1 reactions)
- β-dihydromenaquinone-9 biosynthesis (2 reactions)
- γ-glutamyl cycle (7 reactions)
- ω-sulfo-II-dihydromenaquinone-9 biosynthesis (2 reactions)
- 1,4-dihydroxy-6-naphthoate biosynthesis I (7 reactions)
- 1,4-dihydroxy-6-naphthoate biosynthesis II (7 reactions)
- 11-cis-3-hydroxyretinal biosynthesis (10 reactions)
- 2-carboxy-1,4-naphthoquinol biosynthesis (8 reactions)
- 2-methyladeninyl adenosylcobamide biosynthesis from adenosylcobinamide-GDP (3 reactions)
- 3,8-divinyl-chlorophyllide a biosynthesis I (aerobic, light-dependent) (11 reactions)
- 3,8-divinyl-chlorophyllide a biosynthesis II (anaerobic) (12 reactions)
- 3,8-divinyl-chlorophyllide a biosynthesis III (aerobic, light independent) (10 reactions)
- 3-amino-3-phenylpropanoyl-CoA biosynthesis (2 reactions)
- 4-amino-2-methyl-5-diphosphomethylpyrimidine biosynthesis (2 reactions)
- 4-amino-2-methyl-5-diphosphomethylpyrimidine biosynthesis (yeast) (9 reactions)
- 4-aminobenzoate biosynthesis (3 reactions)
- 4-hydroxybenzoate biosynthesis II (bacteria) (1 reactions)
- 4-hydroxyphenylpyruvate biosynthesis (1 reactions)
- 4-methylphenyl adenosylcobamide biosynthesis from adenosylcobinamide-GDP (3 reactions)
- 5,6-dimethylbenzimidazole biosynthesis I (aerobic) (6 reactions)
- 5,6-dimethylbenzimidazole biosynthesis II (anaerobic) (4 reactions)
- 5-hydroxybenzimidazolyl adenosylcobamide biosynthesis from adenosylcobinamide-GDP (3 reactions)
- 5-methoxy-6-methylbenzimidazolyl adenosylcobamide biosynthesis from adenosylcobinamide-GDP (3 reactions)
- 5-methoxybenzimidazolyl adenosylcobamide biosynthesis from adenosylcobinamide-GDP (3 reactions)
- 5-methylbenzimidazolyl adenosylcobamide biosynthesis from adenosylcobinamide-GDP (3 reactions)
- 6-hydroxymethyl-dihydropterin diphosphate biosynthesis I (5 reactions)
- 6-hydroxymethyl-dihydropterin diphosphate biosynthesis II (Methanocaldococcus) (7 reactions)
- 6-hydroxymethyl-dihydropterin diphosphate biosynthesis III (Chlamydia) (5 reactions)
- 6-hydroxymethyl-dihydropterin diphosphate biosynthesis IV (Plasmodium) (3 reactions)
- 6-hydroxymethyl-dihydropterin diphosphate biosynthesis V (Pyrococcus) (4 reactions)
- 8-amino-7-oxononanoate biosynthesis I (15 reactions)
- 8-amino-7-oxononanoate biosynthesis II (2 reactions)
- 8-amino-7-oxononanoate biosynthesis III (2 reactions)
- 8-methylmenaquinone biosynthesis (1 reactions)
- [2Fe-2S] iron-sulfur cluster biosynthesis (10 reactions)
- acyl carrier protein activation (2 reactions)
- acyl carrier protein metabolism (4 reactions)
- adeninyl adenosylcobamide biosynthesis from adenosylcobinamide-GDP (3 reactions)
- adenosylcobalamin biosynthesis from adenosylcobinamide-GDP I (3 reactions)
- adenosylcobalamin biosynthesis from adenosylcobinamide-GDP II (4 reactions)
- adenosylcobalamin biosynthesis I (anaerobic) (48 reactions)
- adenosylcobalamin biosynthesis II (aerobic) (40 reactions)
- adenosylcobalamin salvage from cobalamin (6 reactions)
- adenosylcobinamide-GDP biosynthesis from cobyrinate a,c-diamide (8 reactions)
- adenosylcobinamide-GDP salvage from cobinamide I (5 reactions)
- adenosylcobinamideGDP salvage from cobinamide II (6 reactions)
- all trans undecaprenyl diphosphate biosynthesis (1 reactions)
- all-trans-decaprenyl diphosphate biosynthesis (2 reactions)
- aminopropanol phosphate biosynthesis I (2 reactions)
- aminopropanol phosphate biosynthesis II (5 reactions)
- bacillithiol biosynthesis (3 reactions)
- bacteriochlorophyll a biosynthesis (17 reactions)
- bacteriochlorophyll b biosynthesis (7 reactions)
- bacteriochlorophyll c biosynthesis (19 reactions)
- bacteriochlorophyll d biosynthesis (15 reactions)
- bacteriochlorophyll e biosynthesis (31 reactions)
- base-degraded thiamine salvage (2 reactions)
- benzimidazolyl adenosylcobamide biosynthesis from adenosylcobinamide-GDP (3 reactions)
- biotin biosynthesis from 8-amino-7-oxononanoate I (5 reactions)
- biotin biosynthesis from 8-amino-7-oxononanoate II (5 reactions)
- biotin biosynthesis I (20 reactions)
- biotin biosynthesis II (7 reactions)
- bis(guanylyl molybdenum cofactor) biosynthesis (2 reactions)
- chlorophyll a biosynthesis I (3 reactions)
- chlorophyll a biosynthesis II (6 reactions)
- chlorophyll a biosynthesis III (2 reactions)
- chlorophyll cycle (10 reactions)
- citrate lyase activation (8 reactions)
- cob(II)yrinate a,c-diamide biosynthesis I (early cobalt insertion) (21 reactions)
- cob(II)yrinate a,c-diamide biosynthesis II (late cobalt incorporation) (13 reactions)
- cobalamin salvage (eukaryotic) (9 reactions)
- coenzyme A biosynthesis I (prokaryotic) (4 reactions)
- coenzyme A biosynthesis II (eukaryotic) (4 reactions)
- coenzyme B biosynthesis (19 reactions)
- coenzyme B/coenzyme M regeneration I (methanophenazine-dependent) (5 reactions)
- coenzyme B/coenzyme M regeneration II (ferredoxin-dependent) (1 reactions)
- coenzyme B/coenzyme M regeneration III (coenzyme F420-dependent) (1 reactions)
- coenzyme B/coenzyme M regeneration IV (H2-dependent) (1 reactions)
- coenzyme B/coenzyme M regeneration V (formate-dependent) (1 reactions)
- coenzyme M biosynthesis I (7 reactions)
- coenzyme M biosynthesis II (6 reactions)
- cytidylyl molybdenum cofactor biosynthesis (1 reactions)
- D-mannose degradation (1 reactions)
- dehydro-D-arabinono-1,4-lactone biosynthesis (13 reactions)
- demethylmenaquinol-4 biosynthesis (1 reactions)
- demethylmenaquinol-6 biosynthesis I (1 reactions)
- demethylmenaquinol-6 biosynthesis II (1 reactions)
- demethylmenaquinol-8 biosynthesis I (1 reactions)
- demethylmenaquinol-8 biosynthesis II (1 reactions)
- demethylmenaquinol-9 biosynthesis (1 reactions)
- di-trans,poly-cis-undecaprenyl phosphate biosynthesis (4 reactions)
- dodecaprenyl diphosphate biosynthesis (1 reactions)
- erythro-tetrahydrobiopterin biosynthesis I (3 reactions)
- erythro-tetrahydrobiopterin biosynthesis II (4 reactions)
- factor 420 biosynthesis (6 reactions)
- factor 420 polyglutamylation (2 reactions)
- factor 430 biosynthesis (11 reactions)
- farnesylcysteine salvage pathway (4 reactions)
- FeMo cofactor biosynthesis (6 reactions)
- flavin biosynthesis I (bacteria and plants) (9 reactions)
- flavin biosynthesis II (archaea) (12 reactions)
- flavin biosynthesis III (fungi) (11 reactions)
- flavin biosynthesis IV (mammalian) (2 reactions)
- folate polyglutamylation (7 reactions)
- folate transformations I (24 reactions)
- folate transformations II (22 reactions)
- formate assimilation into 5,10-methylenetetrahydrofolate (6 reactions)
- GDP-L-galactose biosynthesis (2 reactions)
- geranyl diphosphate biosynthesis (1 reactions)
- geranylgeranyl diphosphate biosynthesis (1 reactions)
- glutamate removal from folates (2 reactions)
- glutathione amide metabolism (4 reactions)
- glutathione biosynthesis (2 reactions)
- glutathione-glutaredoxin redox reactions (3 reactions)
- glutathione-peroxide redox reactions (6 reactions)
- glutathionylspermidine biosynthesis (2 reactions)
- glycine biosynthesis I (2 reactions)
- guanylyl molybdenum cofactor biosynthesis (1 reactions)
- heme a biosynthesis (5 reactions)
- heme b biosynthesis I (aerobic) (5 reactions)
- heme b biosynthesis II (anaerobic) (4 reactions)
- heme b biosynthesis III (from siroheme) (3 reactions)
- heme b biosynthesis IV (Gram-positive bacteria) (5 reactions)
- heme d1 biosynthesis (3 reactions)
- heme degradation II (1 reactions)
- heptaprenyl diphosphate biosynthesis (1 reactions)
- hexaprenyl diphosphate biosynthesis (1 reactions)
- homoglutathione biosynthesis (2 reactions)
- hydroxymethylpyrimidine salvage (2 reactions)
- L-alanine biosynthesis III (2 reactions)
- L-ascorbate biosynthesis I (L-galactose pathway) (10 reactions)
- L-ascorbate biosynthesis II (L-gulose pathway) (6 reactions)
- L-ascorbate biosynthesis III (6 reactions)
- L-ascorbate biosynthesis IV (9 reactions)
- L-ascorbate biosynthesis V (12 reactions)
- L-ascorbate biosynthesis VI (engineered pathway) (11 reactions)
- L-tryptophan degradation to 2-amino-3-carboxymuconate semialdehyde (7 reactions)
- lipoate biosynthesis and incorporation (yeast) (8 reactions)
- lipoate biosynthesis and incorporation I (4 reactions)
- lipoate biosynthesis and incorporation II (4 reactions)
- lipoate biosynthesis and incorporation III (Bacillus) (6 reactions)
- lipoate salvage I (3 reactions)
- lipoate salvage II (7 reactions)
- malonate decarboxylase activation (2 reactions)
- mannitol biosynthesis (1 reactions)
- menaquinol-10 biosynthesis (2 reactions)
- menaquinol-11 biosynthesis (2 reactions)
- menaquinol-12 biosynthesis (2 reactions)
- menaquinol-13 biosynthesis (2 reactions)
- menaquinol-4 biosynthesis I (1 reactions)
- menaquinol-4 biosynthesis II (3 reactions)
- menaquinol-6 biosynthesis (1 reactions)
- menaquinol-7 biosynthesis (3 reactions)
- menaquinol-8 biosynthesis (1 reactions)
- menaquinol-9 biosynthesis (1 reactions)
- methanofuran biosynthesis (10 reactions)
- methylerythritol phosphate pathway I (15 reactions)
- mevalonate pathway I (8 reactions)
- molybdenum cofactor biosynthesis (13 reactions)
- mono-trans, poly-cis decaprenyl phosphate biosynthesis (5 reactions)
- mycothiol biosynthesis (7 reactions)
- mycothiol oxidation (4 reactions)
- N10-formyl-tetrahydrofolate biosynthesis (18 reactions)
- NAD biosynthesis from 2-amino-3-carboxymuconate semialdehyde (4 reactions)
- NAD biosynthesis III (from nicotinamide) (2 reactions)
- NAD de novo biosynthesis I (from aspartate) (6 reactions)
- NAD de novo biosynthesis II (from tryptophan) (11 reactions)
- NAD phosphorylation and dephosphorylation (3 reactions)
- NAD phosphorylation and transhydrogenation (2 reactions)
- NAD salvage pathway I (PNC VI cycle) (7 reactions)
- NAD salvage pathway II (PNC IV cycle) (4 reactions)
- NAD salvage pathway III (to nicotinamide riboside) (3 reactions)
- NAD salvage pathway IV (from nicotinamide riboside) (2 reactions)
- NAD salvage pathway V (PNC V cycle) (6 reactions)
- NAD/NADH phosphorylation and dephosphorylation (10 reactions)
- NAD/NADP-NADH/NADPH cytosolic interconversion (yeast) (6 reactions)
- NAD/NADP-NADH/NADPH mitochondrial interconversion (yeast) (8 reactions)
- nickel cofactor biosynthesis (8 reactions)
- nonaprenyl diphosphate biosynthesis I (1 reactions)
- nonaprenyl diphosphate biosynthesis II (1 reactions)
- phenyl adenosylcobamide biosynthesis from adenosylcobinamide-GDP (3 reactions)
- phosphopantothenate biosynthesis I (6 reactions)
- phosphopantothenate biosynthesis II (5 reactions)
- phosphopantothenate biosynthesis III (archaebacteria) (4 reactions)
- phycocyanobilin biosynthesis (4 reactions)
- phycoerythrobilin biosynthesis I (6 reactions)
- phycoerythrobilin biosynthesis II (4 reactions)
- phycourobilin biosynthesis (7 reactions)
- phycoviolobilin biosynthesis (5 reactions)
- phylloquinol biosynthesis (5 reactions)
- phytochromobilin biosynthesis (4 reactions)
- phytyl diphosphate biosynthesis (3 reactions)
- plastoquinol-9 biosynthesis I (3 reactions)
- plastoquinol-9 biosynthesis II (6 reactions)
- polyisoprenoid biosynthesis (E. coli) (7 reactions)
- pyridine nucleotide cycling (plants) (14 reactions)
- pyridoxal 5'-phosphate biosynthesis I (7 reactions)
- pyridoxal 5'-phosphate biosynthesis II (1 reactions)
- pyridoxal 5'-phosphate salvage I (5 reactions)
- pyridoxal 5'-phosphate salvage II (plants) (9 reactions)
- pyrroloquinoline quinone biosynthesis (9 reactions)
- retinoate biosynthesis I (4 reactions)
- retinoate biosynthesis II (3 reactions)
- retinol biosynthesis (9 reactions)
- rhodoquinone-10 biosynthesis (1 reactions)
- rhodoquinone-9 biosynthesis (1 reactions)
- S-adenosyl-L-methionine biosynthesis (1 reactions)
- siroheme amide biosynthesis (2 reactions)
- siroheme biosynthesis (4 reactions)
- superpathay of heme b biosynthesis from glutamate (13 reactions)
- superpathway NAD/NADP-NADH/NADPH interconversion (yeast) (12 reactions)
- superpathway of adenosylcobalamin salvage from cobinamide I (8 reactions)
- superpathway of adenosylcobalamin salvage from cobinamide II (9 reactions)
- superpathway of b heme biosynthesis from glycine (9 reactions)
- superpathway of bacteriochlorophyll a biosynthesis (33 reactions)
- superpathway of coenzyme A biosynthesis I (bacteria) (11 reactions)
- superpathway of coenzyme A biosynthesis II (plants) (16 reactions)
- superpathway of coenzyme A biosynthesis III (mammals) (6 reactions)
- superpathway of demethylmenaquinol-6 biosynthesis I (10 reactions)
- superpathway of demethylmenaquinol-6 biosynthesis II (9 reactions)
- superpathway of demethylmenaquinol-8 biosynthesis I (9 reactions)
- superpathway of demethylmenaquinol-9 biosynthesis (10 reactions)
- superpathway of geranylgeranyl diphosphate biosynthesis II (via MEP) (18 reactions)
- superpathway of geranylgeranyldiphosphate biosynthesis I (via mevalonate) (11 reactions)
- superpathway of heme b biosynthesis from uroporphyrinogen-III (7 reactions)
- superpathway of menaquinol-10 biosynthesis (12 reactions)
- superpathway of menaquinol-11 biosynthesis (11 reactions)
- superpathway of menaquinol-12 biosynthesis (11 reactions)
- superpathway of menaquinol-13 biosynthesis (11 reactions)
- superpathway of menaquinol-6 biosynthesis I (11 reactions)
- superpathway of menaquinol-7 biosynthesis (12 reactions)
- superpathway of menaquinol-8 biosynthesis I (10 reactions)
- superpathway of menaquinol-8 biosynthesis II (9 reactions)
- superpathway of menaquinol-8 biosynthesis III (9 reactions)
- superpathway of menaquinol-9 biosynthesis (11 reactions)
- superpathway of NAD biosynthesis in eukaryotes (17 reactions)
- superpathway of phylloquinol biosynthesis (17 reactions)
- superpathway of plastoquinol biosynthesis (5 reactions)
- superpathway of pyridoxal 5'-phosphate biosynthesis and salvage (11 reactions)
- superpathway of tetrahydrofolate biosynthesis (12 reactions)
- superpathway of tetrahydrofolate biosynthesis and salvage (16 reactions)
- superpathway of thiamine diphosphate biosynthesis I (14 reactions)
- superpathway of thiamine diphosphate biosynthesis II (13 reactions)
- superpathway of thiamine diphosphate biosynthesis III (eukaryotes) (8 reactions)
- superpathway of ubiquinol-6 biosynthesis (eukaryotic) (18 reactions)
- superpathway of ubiquinol-8 biosynthesis (prokaryotic) (12 reactions)
- tetrahydrofolate biosynthesis (4 reactions)
- tetrahydrofolate salvage from 5,10-methenyltetrahydrofolate (4 reactions)
- tetrahydromethanopterin biosynthesis (17 reactions)
- tetrahydromonapterin biosynthesis (4 reactions)
- tetrapyrrole biosynthesis I (from glutamate) (8 reactions)
- tetrapyrrole biosynthesis II (from glycine) (4 reactions)
- the visual cycle (insects) (10 reactions)
- the visual cycle I (vertebrates) (13 reactions)
- the visual cycle II (molluscs) (4 reactions)
- thiamine diphosphate biosynthesis I (E. coli) (2 reactions)
- thiamine diphosphate biosynthesis II (Bacillus) (2 reactions)
- thiamine diphosphate biosynthesis III (Staphylococcus) (3 reactions)
- thiamine diphosphate biosynthesis IV (eukaryotes) (3 reactions)
- thiamine formation from pyrithiamine and oxythiamine (yeast) (6 reactions)
- thiamine salvage I (2 reactions)
- thiamine salvage II (5 reactions)
- thiamine salvage III (1 reactions)
- thiamine salvage IV (yeast) (7 reactions)
- thiamine triphosphate metabolism (2 reactions)
- thiazole biosynthesis I (facultative anaerobic bacteria) (10 reactions)
- thiazole biosynthesis II (aerobic bacteria) (9 reactions)
- thiazole biosynthesis III (eukaryotes) (3 reactions)
- thio-molybdenum cofactor biosynthesis (2 reactions)
- thioredoxin pathway (3 reactions)
- threo-tetrahydrobiopterin biosynthesis (3 reactions)
- trans, trans-farnesyl diphosphate biosynthesis (3 reactions)
- tridecaprenyl diphosphate biosynthesis (1 reactions)
- ubiquinol-10 biosynthesis (eukaryotic) (10 reactions)
- ubiquinol-10 biosynthesis (prokaryotic) (8 reactions)
- ubiquinol-6 biosynthesis from 4-aminobenzoate (yeast) (11 reactions)
- ubiquinol-6 biosynthesis from 4-hydroxybenzoate (eukaryotic) (10 reactions)
- ubiquinol-6 bypass biosynthesis (eukaryotic) (15 reactions)
- ubiquinol-7 biosynthesis (eukaryotic) (9 reactions)
- ubiquinol-7 biosynthesis (prokaryotic) (9 reactions)
- ubiquinol-8 biosynthesis (eukaryotic) (9 reactions)
- ubiquinol-8 biosynthesis (prokaryotic) (8 reactions)
- ubiquinol-9 biosynthesis (eukaryotic) (10 reactions)
- ubiquinol-9 biosynthesis (prokaryotic) (10 reactions)
- UDP-α-D-galacturonate biosynthesis I (from UDP-D-glucuronate) (1 reactions)
- UDP-α-D-glucose biosynthesis I (4 reactions)
- UDP-α-D-glucuronate biosynthesis (from UDP-glucose) (2 reactions)
- vitamin D3 biosynthesis (6 reactions)
- vitamin E biosynthesis (tocopherols) (8 reactions)
- vitamin E biosynthesis (tocotrienols) (6 reactions)
- vitamin K-epoxide cycle (6 reactions)